Curated chemical-gene interactions, Comparative Toxicogenomics Database
Organism: Bos taurus

Interactions in context:
- the compound promotes the reaction [beta-glycerophosphoric acid results in decreased expression of COL11A1 mRNA] (PMID 17171500)
- the compound promotes the reaction [beta-glycerophosphoric acid results in decreased expression of COL1A2 mRNA] (PMID 17171500)
- [beta-glycerophosphoric acid co-treated with the compound] results in decreased expression of FRZB mRNA (PMID 17171500)
- the compound promotes the reaction [beta-glycerophosphoric acid results in increased expression of IL6 mRNA] (PMID 17171500)
- the compound promotes the reaction [beta-glycerophosphoric acid results in decreased expression of MGP mRNA] (PMID 17171500)
- the compound promotes the reaction [beta-glycerophosphoric acid results in decreased expression of SPARC mRNA] (PMID 17171500)
- [beta-glycerophosphoric acid co-treated with the compound] results in increased expression of SPP1 mRNA (PMID 17171500)

Compound: paricalcitol (MeSH C084656)
